Text mining of the figure suggests these Homo sapiens genes: S1PR1, S1PR3, PGR, LPA

Caption: Lipid-dependent signalling in spermatozoa. This diagram illustrates the key lipid-mediated signalling pathways involved in sperm function, highlighting processes such as capacitation, acrosome reaction, hyperactivation motility regulation, and sperm viability. Progesterone (Pg) interaction with the progesterone receptor activates phospholipase A2, cleaving phosphatidylcholine to generate lysophosphatidylcholine, which triggers the acrosome reaction. Sphingosine 1-phosphate (S1P) binds to sphingosine 1-phosphate receptor 1 (S1PR1), activating redox signalling that induces capacitation-associated modifications. Additionally, S1P interacts with sphingosine 1-phosphate receptor 3 (S1PR3), activating Voltage-operated calcium channels, which initiate calcium entry. In addition, S1PR3-mediated signalling triggers intra-acrosomal calcium efflux from the Ryanodine sensitive-calcium channels (RyR) at the level of the acrosome and redundant nuclear envelope and calcium influx through store-operated calcium (SOCCs) and CatSper channels at the plasma membrane. The sustained calcium increase promotes hyperactivation and facilitates the acrosome reaction. Ceramide and Pg activate CatSper, RyR, and SOCCs to promote calcium mobilization towards the head and induce acrosome exocytosis. Lysophosphatidic acid (LPA) binds to LPA receptors (LPARs), activating the PI3K/AKT pathway to prevent apoptotic-like changes and maintain sperm viability. Moreover, LPA-LPAR signalling promotes the acrosome reaction. This diagram summarizes lipid-signalling molecules and their respective cascades, emphasizing their roles in modulating sperm behaviour and enhancing fertilization potential. This figure was created in BioRender. Lab, O. (2025) https://BioRender.com/a07t953
Paper: Novel insights into the lipid signalling in human spermatozoa. Steven Serafini, et al. Hum Reprod. 2025 Aug;40(8). PMC12314153, F2
Pathway figure: Lipid-dependent signalling in spermatozoa
